YBX1: innate immunity interactions
Curated in InnateDB. Organism: Homo sapiens.

BMI1 physically associates with YBX1 (physical association). coimmunoprecipitation, epithelial cell, prostate gland, PMID 24457600
RNF2 (RING1B) physically associates with YBX1 (physical association). anti bait coimmunoprecipitation, epithelial cell, prostate gland, PMID 24457600